octaprenyl diphosphate biosynthesis

Source: MetaCyc pathway diagram

Processes:
1. (2E,6E)-farnesyl diphosphate + 5 IPP => 5 diphosphate + all-trans-octaprenyl diphosphate
   catalysed by: solanesyl diphosphate synthase; IspB

Identifier: PWY-5783
